Protein lipoylation via endogenous pathway in Leptospira borgpetersenii serovar Hardjo-bovis (strain JB197)

Class: Protein modification

Sub-pathway: protein N(6)-(lipoyl)lysine from octanoyl-[acyl-carrier-protein]
Step 1 of 2: Octanoyltransferase, gene lipB (LBJ_1236), UniProt Q04TD5, EC 2.3.1.181
  octanoyl-[ACP] + L-lysyl-[protein] = N(6)-octanoyl-L-lysyl-[protein] + holo-[ACP] + H(+) [RHEA:17665]
  Location: Cytoplasm
  Function: Catalyzes the transfer of endogenously produced octanoic acid from octanoyl-acyl-carrier-protein onto the lipoyl domains of lipoate-dependent enzymes. Lipoyl-ACP can also act as a substrate although octanoyl-ACP is likely to be the physiological substrate.
  Evidence for the pathway: by sequence model
Step 2 of 2: Lipoyl synthase, gene lipA (LBJ_1322), UniProt Q04T63, EC 2.8.1.8
  [[Fe-S] cluster scaffold protein carrying a second [4Fe-4S](2+) cluster] + N(6)-octanoyl-L-lysyl-[protein] + 2 oxidized [2Fe-2S]-[ferredoxin] + 2 S-adenosyl-L-methionine + 4 H(+) = [[Fe-S] cluster scaffold protein] + N(6)-[(R)-dihydrolipoyl]-L-lysyl-[protein] + 4 Fe(3+) + 2 hydrogen sulfide + 2 5'-deoxyadenosine + 2 L-methionine + 2 reduced [2Fe-2S]-[ferredoxin] [RHEA:16585]
  Cofactors: [4Fe-4S] cluster
  Location: Cytoplasm
  Function: Catalyzes the radical-mediated insertion of two sulfur atoms into the C-6 and C-8 positions of the octanoyl moiety bound to the lipoyl domains of lipoate-dependent enzymes, thereby converting the octanoylated domains into lipoylated derivatives.
  Evidence for the pathway: by sequence model
